Curated chemical-gene interactions, Comparative Toxicogenomics Database
Organism: Homo sapiens

The compound results in decreased activity of protein:
- DIO1, DIO2, DIO3 (PMID 30561685)

Interactions in context:
- the compound inhibits the reaction [IYD protein results in increased metabolism of Monoiodotyrosine] (PMID 33352258)

Compound: Kathon 930 (MeSH C080469)
